Metabolic Advantages and Vulnerabilities in Brain Metastases
Metabolic Advantages and Vulnerabilities in Brain Metastases. Alexandra K. Ciminera, et al. Clin Exp Metastasis. ;34(6-7):401-410. PMC5712254, Figure 1

A) Amplification of EGFR activates mTORC2, AKT, and c-Myc to promote metabolic reprogramming. EGFR variant III is shown as a representative mutation causing EGFR activation because it is commonly found in glioblastoma and breast cancer (, ). B) AKT and c-Myc (in green) activate enzymes (in blue) involved in glycolysis, the pentose phosphate pathway, and glutamine catabolism to supply energy and macromolecules to rapidly proliferating cancer cells.Reprinted by permission from Elsevier: Cell Press, copyright 2014.Masui K, Cavenee WK, Mischel PS. (2014) mTORC2 in the center of cancer metabolic reprogramming. Trends in endocrinology and metabolism: TEM. 25: 364–73. PMID: 24856037; PMCID: PMC4077930

Possible Homo sapiens genes, matched automatically to the figure's text: HK2, PGD, G6PD, PFKP, TALDO1, RPIA, PDK1, GLS
